IL12A (Homo sapiens): relations recorded in Comparative Toxicogenomics Database
Pathway Commons computed the links between genes from records about chemicals. Many just mean that two genes share a chemical or a treatment in the cited papers.

IL12A changes the state of IFNG.
IL12A controls expression of IFNG [PMID 11057672, 11672539, 11752121, 12121660, 15356135]; IL10 [PMID 11752121]; IL12B [PMID 15843518].
IL12A has its expression controlled by AHR [PMID 27783115]; C5; CDX2 [PMID 27783115]; HRH2 [PMID 9819373]; IFNG [PMID 18490488, 25680285, 34673087]; IL10 [PMID 1744584, 1940369, 1940799, 7594602, 7902377, 8102388 and 13 more]; IL12B [PMID 15843518]; IL6; NFE2L2 [PMID 25680285]; TLR4 [PMID 34673087]; TNF [PMID 22923002, 30096344].
IL12A has its state changed by ABL1 [PMID 11752121, 12364868, 16849647]; ACE [PMID 11369638, 14738173]; ADCYAP1 [PMID 19926922, 20130130]; ADCYAP1R1 [PMID 19926922, 20130130]; ADIPOQ [PMID 19081562, 20130130]; ADRB2 [PMID 11369638, 17369603]; AKR1C3 [PMID 19010312, 20036328, 20130130]; AKR1C4 [PMID 20130130, 21570127]; ALDH1A1 [PMID 17118196, 27793605]; ALDH1A2 [PMID 10862743, 12547725, 16166285, 16368932, 16818722, 16982809 and 4 more]; ALDH1A3 [PMID 16207763, 16836633, 17118196, 17473173, 17526768, 18831967 and 1 more]; ALOX5 [PMID 12629151, 19118273]; ANXA1 [PMID 11369638, 21777521]; AQP7 [PMID 11972053, 25680285]; AQP9 [PMID 11972053, 19341753, 25680285]; AS3MT [PMID 25680285, 28537708]; BCR [PMID 11752121, 12364868, 16849647]; BMP15 [PMID 20130130, 22366471]; BMP2 [PMID 20130130, 20639315, 23313114]; C5; CAT [PMID 10899936, 11369638]; CGA [PMID 19501113, 20130130, 20378682, 20926582, 22451503]; CGB3 [PMID 8263139, 16085667, 18191855, 18832102, 19368227, 19541795 and 13 more]; CGB5 [PMID 8263139, 16085667, 18191855, 18832102, 19368227, 19541795 and 13 more]; CGB8 [PMID 8263139, 16085667, 18191855, 18832102, 19368227, 19541795 and 13 more].
IL12A has its state changed by COMT [PMID 15288375, 20130130]; CRH [PMID 17170093, 20130130]; CTSL [PMID 23968587, 25680285]; CX3CL1 [PMID 18292196, 20130130]; CYP11A1 [PMID 11502818, 15819722, 20130130]; CYP19A1 [PMID 9435150, 16024248, 16030167, 16054388, 16569475, 20130130 and 4 more]; CYP1A1 [PMID 20130130, 31374317]; CYP1A2 [PMID 1302044, 15569413, 31132250]; CYP26A1 [PMID 17118196, 18059332]; CYP26B1 [PMID 17118196, 29379198]; CYP2C19 [PMID 9714305, 20130130]; CYP2E1 [PMID 1302044, 15569413]; DUSP1 [PMID 11369638, 21911040]; EGF [PMID 11369638, 17805209]; ESR1 [PMID 16061840, 20130130]; ESRRA [PMID 20130130, 20351196]; F2 [PMID 20130130, 22207716]; F2R [PMID 20130130, 22207716]; F2RL3 [PMID 20130130, 22207716]; FGF20 [PMID 11369638, 12360478]; FGF8 [PMID 20130130]; FGF9 [PMID 20130130, 22798350, 22872763]; FSHB [PMID 8263139, 17028438, 17099214, 17656051, 18325989, 18511507 and 23 more]; GDF9 [PMID 20130130, 22366471]; GNRH1 [PMID 19261682, 20130130].
IL12A has its state changed by GSTA1 [PMID 20130130, 23650189]; GSTA3 [PMID 18426392, 20130130, 23650189]; GSTM2 [PMID 10905636, 11369638]; GSTM3 [PMID 10905636, 11369638]; GSTO1 [PMID 16930657, 25680285]; HCAR2 [PMID 16386710, 17118196]; HCAR3 [PMID 16386710, 17118196]; HIF1A [PMID 11369638, 20042640]; HMOX1 [PMID 11369638, 17118196, 19428335, 21660147, 22155307]; HPGD [PMID 11369638, 19584167]; HRH2 [PMID 11752121, 12364868]; HSD17B1 [PMID 16054388, 18855374, 20130130]; HSD17B12 [PMID 16166196, 17280614, 17641292, 20130130]; HSD17B2 [PMID 16054388, 20130130]; HSD17B4 [PMID 16054388, 20130130]; HSD17B7 [PMID 16054388, 20130130]; HSD3B1 [PMID 16054388, 20130130]; IFNA2 [PMID 9722937]; IFNG [PMID 15379866, 15663903, 18490488, 25680285]; IGF1 [PMID 17656051, 19081562, 20130130, 21239528, 21315524, 21885231 and 4 more]; IGF2 [PMID 20130130, 24055520]; IL10 [PMID 7582491, 11369638, 12548226]; IL18; IL1A [PMID 8218930, 11369638, 15167967, 21513769]; IL1B [PMID 1515551, 7528775, 7582491, 7594594, 8943050, 9038232 and 32 more].
IL12A has its state changed by LEP [PMID 19849856, 20130130]; LEPR [PMID 19849856, 20130130]; LHB [PMID 8263139, 16740971, 17154301, 19394185, 19617652, 19926922 and 9 more]; NAMPT [PMID 20130130, 23315983]; NFE2L2 [PMID 25680285]; NOG [PMID 20130130, 20639315]; NOS2 [PMID 7528775, 7594594, 8943050, 9038232, 9454765, 10198225 and 3 more]; NR5A1 [PMID 20045459, 20130130]; PAEP [PMID 15852231, 20130130]; PAPPA [PMID 20130130, 20130263]; PDGFA [PMID 11369638, 19201774]; PLD1 [PMID 11369638, 17640750]; PLD2 [PMID 11369638, 17640750]; PNP [PMID 12928150, 19248796, 25680285]; POMC [PMID 19489000, 20130130, 21332028]; PPARG [PMID 17118196]; PRL [PMID 2943108, 12650681, 20130130]; PTGDS [PMID 16386710, 17118196]; PTGES [PMID 11369638, 17369862, 19428335, 20042640]; PTGES2 [PMID 11369638]; PTGS1 [PMID 10231640, 10718109, 11369638, 14508638, 16386710, 16894348 and 3 more]; PTGS2 [PMID 7575673, 8621535, 8662662, 9266823, 9705326, 10231640 and 54 more]; RAD50 [PMID 20130130, 21520325]; RARA [PMID 16872382]; RARRES2.
IL12A has its state changed by RDH10 [PMID 16982809, 17118196]; SDR16C5 [PMID 17118196, 27793605]; SIRT1 [PMID 11369638, 20844277, 23257246]; SLC16A1 [PMID 11024006, 19023563]; SLC19A3 [PMID 11752121, 12364868, 26528626]; SLC22A2 [PMID 11752121, 12364868, 16006492]; SLC22A6 [PMID 11752121, 16006492]; SLC22A7 [PMID 11752121, 16006492]; SLC22A8 [PMID 11752121, 12364868, 15319347, 15496291, 16006492, 16291876]; SLC29A1 [PMID 9722937, 20185188]; SLCO1B1 [PMID 16479312, 25680285]; SMAD2 [PMID 20130130]; SMAD3 [PMID 20130130]; SNCA; SOD2 [PMID 11369638, 14514642]; SULT1E1 [PMID 20130130]; TGFB1 [PMID 18511507, 18635743, 20130130]; TNF [PMID 1515551, 1993070, 9576062, 11369638, 12743569, 15489888 and 12 more]; VEGFA [PMID 11369638, 21681689]; VIP [PMID 19926922, 20130130].
IL12A is affected by (1->3)-beta-D-glucan [PMID 18490488]; 17beta-estradiol [PMID 20130130, 36828454]; 2,2',5,5'-tetrachlorobiphenyl [PMID 21703328]; 2,3,7,8-tetrachlorodibenzodioxine [PMID 27783115]; 2-(2-amino-3-methoxyphenyl)chromen-4-one [PMID 15894585]; 2-tert-butylhydroquinone [PMID 25680285]; 3',5'-cyclic AMP [PMID 15843518]; 3-iodobenzyl-5'-N-methylcarboxamidoadenosine [PMID 16116186]; 3-methylcholanthrene [PMID 14993811]; 4-methylhistamine [PMID 11752121, 12364868]; 9-cis-retinoic acid [PMID 17118196, 17475839]; Arsenic [PMID 27838757]; BAYu9773 [PMID 19118273]; Benzo[ghi]perylene [PMID 35182551]; CGS-21680 [PMID 22923002]; CH-223191 [PMID 35182551]; Dimaprit [PMID 11752121, 12364868]; FREE Fe [PMID 15799959]; GW 9662 [PMID 17475839]; Iron [PMID 15799959]; Lipid A [PMID 16299289]; Manganese [PMID 17175027]; N(alpha)-methyl-L-tryptophan [PMID 31054353]; PCB138 [PMID 21703328]; Ranitidine [PMID 8774841, 9819373, 11752121, 14671421, 22995146].
IL12A is affected by Resveratrol [PMID 15135313, 23452621]; Ro 41-5253 [PMID 16872382]; Rosiglitazone [PMID 17475839]; S-(1,2-dichlorovinyl)-L-cysteine [PMID 35811015]; SB 203580 [PMID 10952721, 15894585]; Triptolide [PMID 15663903]; U0126 [PMID 10952721, 15843518]; acetylsalicylic acid [PMID 15379866]; aflatoxin B1 [PMID 20106945, 22100608]; all-trans-retinoic acid [PMID 15189689, 16872382, 17118196]; anthranilic acid [PMID 15799959]; apilimod [PMID 17053051]; aristolochic acid A [PMID 33212167]; arsenite(3-) [PMID 25680285]; atorvastatin [PMID 12492458]; azathioprine [PMID 19584951]; benzo[a]pyrene [PMID 30165701, 32234424, 33245929]; benzo[a]pyrene diol epoxide I [PMID 20382639]; bisphenol A [PMID 31715268]; cadmium atom [PMID 35301059]; caffeine [PMID 28089782]; carbamate ester [PMID 19111005, 19376255]; carvedilol [PMID 15229385]; casticin [PMID 27862857]; cisplatin [PMID 19561079, 27392435].
IL12A is affected by crocidolite asbestos [PMID 24160326]; curcumin [PMID 23452621]; cyclosporin A [PMID 20106945, 25562108]; deoxynivalenol [PMID 9707511, 27757495, 35307453]; diallyl trisulfide [PMID 34995734]; diazinon [PMID 22964155]; diltiazem [PMID 15652234]; dioxygen [PMID 17175027, 23452621]; ethyl methanesulfonate [PMID 23649840]; famotidine [PMID 11752121, 12364868]; fumonisin B1 [PMID 27757495]; genistein [PMID 23452621]; glucuronoxylomannan [PMID 12864811]; gold molecular entity [PMID 30096344]; helenalin [PMID 15894585]; histamine [PMID 9819373, 11752121, 12364868, 15843518]; indole-3-methanol [PMID 27783115]; iron chelator [PMID 15799959]; iron dichloride [PMID 35984750]; isocyanates [PMID 19111005]; isoniazide [PMID 28444390]; leukotriene D4 [PMID 19118273]; lipopolysaccharide [PMID 9637507, 9722937, 10415056, 10651989, 10798593, 11006016 and 28 more]; lupane [PMID 16388738]; manganese(II) chloride [PMID 17175027, 28539244].
IL12A is affected by melphalan [PMID 22363485]; methotrexate [PMID 22133036]; methyl methanesulfonate [PMID 23649840]; montelukast [PMID 19118273]; muramyl dipeptide [PMID 16299289, 18490488]; nickel sulfate [PMID 30421605]; niclosamide [PMID 26297436]; o-anisidine [PMID 28089782]; ochratoxin A [PMID 30763683]; ozone [PMID 27058360]; phorbol 12,13-dibutanoate [PMID 15516327]; poly(I:C) [PMID 27783115]; polycyclic arene [PMID 30951957]; polysaccharide [PMID 15894585]; prednisone [PMID 19584951]; progesterone [PMID 20130130]; prostaglandin E2 [PMID 11369638]; raloxifene hydrochloride [PMID 19429434]; resiquimod [PMID 18490488]; ribavirin [PMID 9722937]; stattic [PMID 26297436]; temozolomide [PMID 31758290]; thalidomide [PMID 11788559]; theophylline [PMID 15569413]; titanium dioxide [PMID 19695317].
IL12A is affected by trichostatin A [PMID 12470611]; tunicamycin [PMID 10779781]; wortmannin [PMID 16116186]; zearalenone [PMID 36828454]; zileuton [PMID 19118273].
IL12A is in a complex with IL12B [PMID 7527811, 9498755, 10899108, 12948519]; NFKB1; RELA.